Organism: Escherichia coli K-12
EC: 3.5.4.5
Copies in the complex: 2

Function:
Involved in zinc ion binding. This enzyme scavenge exogenous and endogenous cytidine and 2'-deoxycytidine for UMP synthesis.

Reactions catalysed:
Cytidine + Hydrogen Ion + Water => Uridine + Ammonium
Deoxycytidine + Water + Hydrogen Ion => Ammonium + Deoxyuridine

Enzyme or complex: cytidine deaminase (Cytidine deaminase, cdd, UniProt P0ABF6)